Pathway figure: Integrating network pharmacology and experimental verification to decipher the immunomodulatory effect of Bu-Zhong-Yi-Qi-Tang against poly (I:C)-induced pulmonary inflammation
Paper: Integrating network pharmacology and experimental verification to decipher the immunomodulatory effect of Bu-Zhong-Yi-Qi-Tang against poly (I:C)-induced pulmonary inflammation. Liufang Hu, et al. Front Pharmacol. 2022;13:1015486. PMC9592993, F6
Possible Homo sapiens genes, matched automatically to the figure's text: CR2, AR, MMP13, IL6, PTGS2, ADORA2B, VDR, PLAU, SYK, CDK2, KDR, RELA, PTK2B, TLR4, LCK, BIRC3, RORC, F2, NOX4, PDCD4, TLR9, EP300, IKBKB, TP53, ADRB2, ESR2, FGF2, MMP9, BCL2L1, VEGFA, EGFR, PIK3CG, FLT3, MMP3, PTK2, TH, F3, AHR, ITGAV, RARA, ADAM17, PGR, IKBKG, TGFBR1, P2RX7, KLK3, KIT, BAX, IRAK4, PPARA, MTOR, HLA-A, PDGFRB, SRC, XIAP, MYC, NRAS, CXCR4, STAT3, PDGFRA, FOS, CXCR2, SELE, GAPDH, PLG, NTRK2, G6PD, CTSS, PPARD, CTSB, PPARG, PRKCA, TNF

Caption: BZYQT-related “compound-target-pathway” network (hexagons mean potential bioactive components of BZYQT; circles mean composed herbal medicines of BZYQT; rhombuses mean immune-related targets and pulmonary inflammation-related targets; squares mean core signaling pathway).
